One subsystem of Published model iRS1597, a genome-scale metabolic model of Arabidopsis thaliana: 3 reactions and 1 gene.
The model file names no subsystems; reactions are grouped by the subsystem or pathway that their identifiers have in BiGG, VMH, KEGG or MetaCyc, so a group may be only a fragment of its pathway.

reaction | equation | compartment | EC | gene rule | PMID
3-Sulfo-L-alanine carboxy-lyase (taurine-forming) | H+ + L-Cysteate → CO2 + Taurine | cytoplasm | - | - | -
(5-L-glutamyl)-peptide:taurine 5-glutamyltransferase | Taurine + (5-L-Glutamyl)-peptide → Peptide + 5-L-Glutamyl-taurine | cytoplasm | - | GGT1 | -
3-Sulfino-L-alanine carboxy-lyase | H+ + 3-Sulfino-L-alanine → CO2 + Hypotaurine | cytoplasm | - | - | -

Subsystem: Taurine and hypotaurine metabolism